EC 2.3.1.98: chlorogenate-glucarate O-hydroxycinnamoyltransferase (BRENDA)
Synonyms: caffeoyltransferase, chlorogenate-glucarate, CGT, chlorogenate:glucarate caffeoyltransferase, chlorogenic acid:glucaric acid O-caffeoyltransferase
MetaCyc pathways: caffeoylglucarate biosynthesis

Protein:
- tomato; Solanum lycopersicum [Strack 1990]
- E7AIM3 (cv. Moneymaker, gene SlCGT, single-copy gene); Solanum lycopersicum [Teutschbein 2010]

Natural substrates and products:
- 5-O-caffeoylquinic acid + galactaric acid -> quinate + caffeoylgalactaric acid; Solanum lycopersicum [Strack 1990]
- 5-O-caffeoylquinic acid + glucaric acid -> quinate + caffeoylglucaric acid; Solanum lycopersicum [Strack 1990]
- chlorogenate + glucarate -> quinate + 2-O-caffeoylglucarate (the enzyme catalyzes the formation of caffeoylglucarate and caffeoylgalactarate using chlorogenate, i.e. 5-O-caffeoylquinate, as acyl donor); Solanum lycopersicum [Teutschbein 2010]

Substrates and products:
- 5-O-caffeoylquinic acid + glucaric acid -> quinate + caffeoylglucaric acid (i.e. chlorogenic acid); Solanum lycopersicum [Strack 1990]
- chlorogenate + glucarate -> quinate + 2-O-caffeoylglucarate; Solanum lycopersicum [Teutschbein 2010]
- chlorogenic acid + glucarate -> quinate + 2-O-caffeoylglucarate; Solanum lycopersicum [Strack 1990]

Metals and ions:
- EDTA has no effect; Solanum lycopersicum [Strack 1990]
- Ca2+ (150% of activity compared to the activity without addition of divalent ions); Solanum lycopersicum [Strack 1990]
- Mg2+ (125% of activity compared to the activity without addition of divalent ions); Solanum lycopersicum [Strack 1990]

Inhibitors (-):
- p-chloromercuribenzoate is no inhibitor; Solanum lycopersicum [Strack 1990]
- PMSF (treatment of purified SlCGT with 1, 10, and 50 mM PMSF leads to strong decreases in caffeoyl transfer activities to 60%, 40%, and 0% activity, respectively); Solanum lycopersicum [Teutschbein 2010]

KM:
- 0.4 mM for glucaric acid; Solanum lycopersicum [Strack 1990]
- 1.7 mM for galactaric acid; Solanum lycopersicum [Strack 1990]
- 20 mM for chlorogenic acid; Solanum lycopersicum [Strack 1990]

Specific activity:
- 1.45 µmol/min/mg (purified native enzyme, pH 6.0, 30°C); Solanum lycopersicum [Teutschbein 2010]

Function:
- the deduced SlCGT amino acid sequence matches the conservation of the serine catalytic motif GXSXXDXG within the first consensus block near the N-terminus. A serine moiety of the GDSL protein may be part of the catalytic center in SlCGT; Solanum lycopersicum [Teutschbein 2010]
- evolution (the sequence determines SlCGT as a GDSL lipase-like protein, representing it as a member of the SGNH protein superfamily. Lipases of this family employ a catalytic triad of Ser-Asp-His with Ser as nucleophile of the GDSL motif. The catalytic triad of the GDSL lipase is not essential for SlCGT enzymatic activity. SlCGT is therefore an example of a GDSL lipase-like protein that has lost hydrolytic activity and has acquired a completely new function in plant metabolism, functioning in secondary metabolism as acyltransferase in synthesis of hydroxycinnamate esters by employing amino acid residues different from the lipase catalytic triad); Solanum lycopersicum [Teutschbein 2010]

Localisation:
- SiCGT contains a putative targeting signal of 24 amino acids indicating an entry of the SlCGT into the secretory pathway; Solanum lycopersicum [Teutschbein 2010]
- apoplast (apoplastic space of tomato leaves); Solanum lycopersicum [Teutschbein 2010]

Source tissue:
- tissue expression pattern, overview. Transcripts of SlCGT, enzyme activity, and caffeoylglucarate accumulate preferentially in tomato leaves and flowers; Solanum lycopersicum [Teutschbein 2010]
- cotyledon; Solanum lycopersicum [Strack 1990]
- flower; Solanum lycopersicum [Teutschbein 2010]
- fruit (at different stages of ripening); Solanum lycopersicum [Teutschbein 2010]
- leaf (apoplastic space of tomato leaves); Solanum lycopersicum [Teutschbein 2010]
- root; Solanum lycopersicum [Teutschbein 2010]
- seedling; Solanum lycopersicum [Teutschbein 2010]
- stem; Solanum lycopersicum [Teutschbein 2010]

Variants:
- D328A (site-directed mutagenesis, the mutant shows 40% reduced activity); Solanum lycopersicum [Teutschbein 2010]
- S27A (site-directed mutagenesis, the mutant shows 13% reduced activity); Solanum lycopersicum [Teutschbein 2010]

Subunits:
- peptide sequences are obtained by trypsin digestion and spectrometric sequencing, structure-function analysis, overview; Solanum lycopersicum [Teutschbein 2010]
- x * 40000, about, SDS-PAGE, x * 39950, mature CGT without signal sequence, sequence calculation, x * 42580, CGT with signal sequence, sequence calculation; Solanum lycopersicum [Teutschbein 2010]

Molecular weight:
- 39950 Da (x * 40000, about, SDS-PAGE, x * 39950, mature CGT without signal sequence, sequence calculation, x * 42580, CGT with signal sequence, sequence calculation); Solanum lycopersicum [Teutschbein 2010]
- 40000 Da (SDS-PAGE, gel filtration); Solanum lycopersicum [Strack 1990]
- 40000 Da (x * 40000, about, SDS-PAGE, x * 39950, mature CGT without signal sequence, sequence calculation, x * 42580, CGT with signal sequence, sequence calculation); Solanum lycopersicum [Teutschbein 2010]
- 42580 Da (x * 40000, about, SDS-PAGE, x * 39950, mature CGT without signal sequence, sequence calculation, x * 42580, CGT with signal sequence, sequence calculation); Solanum lycopersicum [Teutschbein 2010]

pH optimum:
- 5.7; Solanum lycopersicum [Strack 1990]
- 6 (assay at); Solanum lycopersicum [Teutschbein 2010]

pH range:
- 4.2-6.2 (50% of maximal activity at pH 4.2 and pH 6.2); Solanum lycopersicum [Strack 1990]

Temperature optimum:
- 30 °C (assay at); Solanum lycopersicum [Teutschbein 2010]
- 38 °C; Solanum lycopersicum [Strack 1990]

pI:
- 5.01 (sequence calculation, mature CGT without signal sequence); Solanum lycopersicum [Teutschbein 2010]
- 5.25 (sequence calculation, CGT with signal sequence); Solanum lycopersicum [Teutschbein 2010]

Stability:
- freezing and thawing causes 20-30% loss of activity; Solanum lycopersicum [Strack 1990]
- purification has to be carried out at 4°C; Solanum lycopersicum [Strack 1990]

Storage:
- -20°C, several months, no apparent loss of activity with crude extract or purified enzyme; Solanum lycopersicum [Strack 1990]

Cloning:
- gene SlCGT, functional expression in Nicotiana benthamiana leaves using Agrobacterium tumefaciens strain GV2260 transfection method; Solanum lycopersicum [Teutschbein 2010]

Purification:
- 2400fold; Solanum lycopersicum [Strack 1990]
- native SlCGT 585fold from seedlings by ammonium sulfate fractionation, anion exchange and hydrophobic interaction chromatography, ultrafiltration, gel filtration, and again anion exchange chromatography; Solanum lycopersicum [Teutschbein 2010]

Names used:
- CGT; Solanum lycopersicum [Teutschbein 2010]
- chlorogenate:glucarate caffeoyltransferase; Solanum lycopersicum [Teutschbein 2010]

References:
[Strack 1990] Strack, D.; Gross, W. Properties and activity changes of chlorogenic acid:glucaric acid caffeoyltransferase from tomato (Lycopersicon esculentum) (1990), Plant Physiol., 92, 41-47.
[Teutschbein 2010] Teutschbein, J.; Gross, W.; Nimtz, M.; Milkowski, C.; Hause, B.; Strack, D. Identification and localization of a lipase-like acyltransferase in phenylpropanoid metabolism of tomato (Solanum lycopersicum) (2010), J. Biol. Chem., 285, 38374-38381.